Lobendazole (USAN/INN)
KEGG drug D04754

[Properties]
* Formula: C10H11N3O2
* Exact mass: 205.0851
* Mol weight: 205.21

[Efficacy]
* Anthelmintic (veterinary)

[Comment]
* Benzimidazole derivative

[Cross-references]
* CAS: 6306-71-4
* PubChem: 47206572
* LigandBox: D04754
* NIKKAJI: J9.596F
